L-proline degradation into L-glutamate in Danio rerio (Zebrafish) (Brachydanio rerio)

Class: Amino-acid degradation

Sub-pathway: L-glutamate from L-proline
Step 2 of 2: Delta-1-pyrroline-5-carboxylate dehydrogenase, mitochondrial, gene aldh4a1, UniProt Q7SY23, EC 1.2.1.88
  L-glutamate 5-semialdehyde + NAD(+) + H2O = L-glutamate + NADH + 2 H(+) [RHEA:30235]
  Location: Mitochondrion matrix
